Increase, Oxidative Stress / Activation, PMK-1 P38 MAPK leads to Activation, HIF-1
Key event relationship 1364, AOP-Wiki
Upstream event: Increase, Oxidative Stress / Activation, PMK-1 P38 MAPK
Downstream event: Activation, HIF-1

Part of:
- NADPH oxidase and P38 MAPK activation leading to reproductive failure in Caenorhabditis elegans (AOP 207)